Organism: Homo sapiens
Source: HGNC, mainclass

Members (8):
1. FSTL1, SMOC1, SMOC2, SPARC, SPARCL1, SPOCK1, SPOCK2, SPOCK3

Category: SPARC family